Complex: TUBA1A-TUBB2A complex
Species: Bos taurus
Database: CORUM
Functions: microtubule cytoskeleton organization
Purification: electron microscopy
Reference: PMID 9428769

Subunits (2):
- TUBA1A (tubulin, alpha 1a): Tubulin alpha-1A chain 
- TUBB2A (tubulin beta 2A class IIa): Tubulin beta chain
